References for The Apoptosis-inducing Factor, Mitochondria-associated 1 (AIFM1) Family (TC 9.B.469)

Ghezzi, D., I. Sevrioukova, F. Invernizzi, C. Lamperti, M. Mora, P. D''Adamo, F. Novara, O. Zuffardi, G. Uziel, and M. Zeviani. (2010). Severe X-linked mitochondrial encephalomyopathy associated with a mutation in apoptosis-inducing factor. Am J Hum Genet 86: 639-649.
Shi, M., N. Zhou, M. Xiu, X. Li, F. Shan, W. Chen, W. Li, C.M. Chiang, X. Wu, Y. Zhang, A. Li, and J. Cao. (2024). Identification of host proteins that interact with African swine fever virus pE301R. Eng Microbiol 4: 100149.